MNXR119786: reaction in the MetaNetX namespace

Reaction: 1-Acylglycerol (MNXM733607) = 2-Acylglycerol (MNXM734331)
Not balanced or not checked.

The same reaction in each source database:
- MetaCyc RXN-1603: a 2-acylglycerol => a 1-monoglyceride
